SynGO synapse annotation of Caskin1
Organism: Mus musculus
Type: Gene Ontology causal activity model
Rationale: "Average protrusion density in Caskin dKO neurons transfected only with EGFP was significantly reduced compared to EGFP-expressing WT neurons but was not influenced by Caskin1 overexpression (Fig. 5A). On the other hand, when morphological parameters of the protrusions were analysed in more detail (see Fig. 5B-D, plotting the length along the head-to-neck ratio [HN-index] of the individual protrusions24); the density of mushroom-like protrusions in Caskin dKO neurons was significantly lower than in wild-type neurons. Overexpression of Caskin1 in Caskin dKO neurons increased significantly the ratio of mushroom-like protrusions in expense for thin, filopodial-like protrusions (Fig. 5A)." "Taken together, our data indicate that lack of endogenous Caskin proteins leads to reduced PSD length and shrinkage of dendritic spines in vivo and decreased protrusion density in vitro, while overexpression of Caskin1 leads to the expansion of dendritic spine heads in cultivated neurons within 24 hours following transfection.". Experimental description: M&M: "CD1 (WT), C57Bl6/J (WT), Caskin dKO (Caskin1-/-/2-/-) and Caskin dHZ (Caskin1+/-/2+/-) transgenic mice were housed ..."
Gene products: Caskin1

Annotated activities:
1. activity of Caskin1 [PMID 31727973]
   part of: regulation of postsynaptic density assembly (occurs in glutamatergic synapse (part of hippocampal formation)) [PMID 31727973]